# ABC-type polar-amino-acid transporter
EC 7.4.2.1
Class: Translocases > Catalysing the translocation of amino acids and peptides > Linked to the hydrolysis of a nucleoside triphosphate
Systematic name: ATP phosphohydrolase (ABC-type, polar-amino-acid-importing)
Also called: histidine permease; polar-amino-acid-transporting ATPase

Reaction:
  ATP + H2O + polar amino acid-[polar amino acid-binding protein][side 1] = ADP + phosphate + polar amino acid[side 2] + [polar amino acid-binding protein][side 1]

Substrates:
  ATP; H2O; polar amino acid-[polar amino acid-binding protein][side 1]

Products:
  ADP; phosphate; polar amino acid[side 2]; [polar amino acid-binding protein][side 1]

Comment:
  An ATP-binding cassette (ABC) type transporter, characterized by the presence of two similar ATP-binding domains/proteins and two integral membrane domains/proteins. The enzyme, found in bacteria, interacts with an extracytoplasmic substrate binding protein and mediates the import of polar amino acids. This entry comprises bacterial enzymes that import His, Arg, Lys, Glu, Gln, Asp, ornithine, octopine and nopaline.

Orthologs:
  putative lysine/arginine/ornithine/histidine/octopine transport system ATP-binding protein (K23058)
  arginine/lysine/histidine transport system ATP-binding protein (artR, artM, K23060)
  polar amino acid transport system ATP-binding protein (ABC.PA.A, K02028)
  hydroxyproline transport system ATP-binding protein (lhpO, K23064)
  octopine/nopaline transport system ATP-binding protein (occP, nocP, K10021)
  glutamate/aspartate transport system ATP-binding protein (gltL, aatP, K10004): E. coli gltL
  glutamate transport system ATP-binding protein (gluA, K10008)
  histidine transport system ATP-binding protein (hisP, K10017): E. coli hisP
  general L-amino acid transport system ATP-binding protein (aapP, bztD, K09972): E. coli yhdZ
  arginine transport system ATP-binding protein (artP, K10000): E. coli artP
  L-cystine transport system ATP-binding protein (tcyN, K16960)
  arginine/lysine/histidine/glutamine transport system ATP-binding protein (bgtA, K17063)
  aspartate/glutamate/glutamine transport system ATP-binding protein (peb1C, glnQ, K10041)
  arginine/ornithine transport system ATP-binding protein (aotP, K10025)
  glutamine transport system ATP-binding protein (glnQ, K10038): E. coli glnQ
  L-cystine transport system ATP-binding protein (tcyC, tcyN, K10010): E. coli tcyN

History:
  EC 7.4.2.1 created 2000 as EC 3.6.3.21, transferred 2018 to EC 7.4.2.1

References:
  Kuan G et al. Phylogenetic analyses of the ATP-binding constituents of bacterial extracytoplasmic receptor-dependent ABC-type nutrient uptake permeases. Res Microbiol 146:271-8 (1995) PMID:7569321
  Nikaido K et al. Purification and characterization of HisP, the ATP-binding subunit of a traffic ATPase (ABC transporter), the histidine permease of Salmonella typhimurium. Solubility, dimerization, and ATPase activity. J Biol Chem 272:27745-52 (1997) PMID:9346917
  Walshaw DL et al. Distribution of a sub-class of bacterial ABC polar amino acid transporter and identification of an N-terminal region involved in solute specificity. FEBS Lett 414:397-401 (1997) PMID:9315727
  Saier MH Jr. Molecular phylogeny as a basis for the classification of transport proteins from bacteria, archaea and eukarya. Adv Microb Physiol 40:81-136 (1998) PMID:9889977
